Category: slam
Organism: Homo sapiens
Source: ICELLNET, functional category of intercellular communication
Parent category: ligand

Members (4):
CD48, CD84, SLAMF1, SLAMF6